Ortholog: coproporphyrinogen III oxidase
KEGG ortholog K00228
Symbol: CPOX, hemF
EC: 1.3.3.3

Reactions catalysed:
Coproporphyrinogen III + Oxygen <=> Protoporphyrinogen IX + 2 CO2 + 2 H2O (R03220)

Pathways:
Porphyrin metabolism (map00860)
Metabolic pathways (map01100)
Biosynthesis of secondary metabolites (map01110)
Biosynthesis of cofactors (map01240)

Modules:
Heme biosynthesis, plants and bacteria, glutamate => heme (M00121)
Heme biosynthesis, animals and fungi, glycine => heme (M00868)

Diseases:
Hepatic porphyria (H00202)
Porphyria (H01763)
Harderoporphyria (H03059)

Functional classification:
Enzymes > 1. Oxidoreductases > 1.3  Acting on the CH-CH group of donors > 1.3.3  With oxygen as acceptor > 1.3.3.3  coproporphyrinogen oxidase

Genes in model organisms:
Homo sapiens (human): CPOX
Mus musculus (house mouse): Cpox
Drosophila melanogaster (fruit fly): Coprox
Saccharomyces cerevisiae (budding yeast): HEM13
Arabidopsis thaliana (thale cress): LIN2, hemf2
Escherichia coli K-12 MG1655: hemF
Rattus norvegicus (rat): Cpox
Danio rerio (zebrafish): cpox
Schizosaccharomyces pombe (fission yeast): hem13
Oryza sativa japonica (Japanese rice): CPX
Pseudomonas aeruginosa PAO1: hemF
Synechocystis sp. PCC 6803: hemF

Cross-references:
COG: COG0408
GO: 0004109

References:
Kohno H et al. Coproporphyrinogen oxidase. Purification, molecular cloning, and induction of mRNA during erythroid differentiation. J Biol Chem 268:21359-63 (1993) PMID:8407975
Johansson P and Hederstedt L. Organization of genes for tetrapyrrole biosynthesis in gram--positive bacteria. Microbiology 145 ( Pt 3):529-38 (1999) doi:10.1099/13500872-145-3-529
